Organism: Homo sapiens
Assembly: Homotrimer

Components:
- MATN4 (Matrilin-4, UniProt O95460), 3 copies

Evidence: biological system reconstruction evidence based on inference from background scientific knowledge used in manual assertion (ECO:0005547)
References: PMID 15075323, PMID 10367731, PMID 29310791, PMID 11279097

Complex: Matrilin-4 complex
Complex Portal accession: CPX-4641
Also called: Matrilin-4 homotrimer

A extracellular matrix complex that mediates interactions between major components of the extracellular matrix and contributes to their fibrillar network. Compared to cartilage-specific Matrilin-1 and -3, Matrilin-2 and -4 have a broad tissue distribution.

Properties: The structure of all matrilins is conserved: one or two von Willebrand factor A-like domains are interspersed by a variable number of epidermal growth factor (EGF)-like calcium-binding domains and a small, C-terminal coiled-coil alpha-helical domain that facilitates oligomerisation. There are 4 splice variants in human MTN4 that are either missing the first von Willebrand factor A-like domain or missing either the first or first two EGF-like domains. MW = 66.4 kDa

Gene Ontology: matrilin complex (GO:0120216); calcium ion binding (GO:0005509); extracellular matrix structural constituent (GO:0005201); extracellular matrix organization (GO:0030198); extracellular matrix (GO:0031012)